Gene list: SUGIO_AZC_DN
Species: Arabidopsis thaliana
Database: PlantGSEA
Description: Down-regulated by AZC (Dataset1 PubmedID:19244141)
Collection: Literature

Genes (154):
AAE1, AAE14, AAP1, ACL5, AGAL1, AKR4C10, ALP, AMP1, ANNAT1, ARF10, ASG5, ASHH3, AT1G02305, AT1G05070, AT1G07080, AT1G09390, AT1G12050, AT1G15180, AT1G18700, AT1G19000, AT1G19740, AT1G47640, AT1G48440, AT1G49740, AT1G49750,
AT1G60160, AT1G61770, AT1G64190, AT1G64650, AT1G68570, AT1G76020, AT1G76800, AT2G01070, AT2G04280, AT2G05790, AT2G05920, AT2G26680, AT2G29290, AT2G29320, AT2G31390, AT2G32580, AT2G37130, AT2G44210, AT2G46930, AT2G47320, AT3G05100, AT3G05180, AT3G06450, AT3G07310, AT3G08030,
AT3G08680, AT3G11280, AT3G15380, AT3G16200, AT3G18050, AT3G19400, AT3G22104, AT3G23080, AT3G28200, AT3G43670, AT3G49160, AT3G49720, AT3G49930, AT3G56310, AT3G59940, AT3G62110, AT4G13630, AT4G13990, AT4G16190, AT4G19410, AT4G26620, AT4G30993, AT4G33540, AT4G33666, AT4G34760,
AT4G38050, AT4G39040, AT5G07030, AT5G10560, AT5G11280, AT5G11420, AT5G13140, AT5G19590, AT5G20500, AT5G22860, AT5G24490, AT5G41870, AT5G49945, AT5G50915, AT5G56100, AT5G58090, AT5G62280, AT5G63190, AT5G65760, AT5G67130, ATHB13, BBX14, BGLU11, CAD1, COPT5,
CSLA02, CYCP2;1, CYP5, CYP707A2, CYSD1, DPL1, ESM1, ETT, FER1, FXG1, GAMMA CA2, GRF11, HIS1-3, KOB1, LTP2, MAKR6, maMYB, MUM2, MYB48, NAS3, NPU, PDE135, PDIL1-4, PDIL5-4, PG2,
PLAT1, PLP9, PnsB3, PRN, RLK902, RNS2, scpl26, SCPL27, SFR2, SKL2, SMO1-2, SPPL2, SSL3, SSL4, TBL12, TBL35, TDT, TET7, TPS10, UGT74F2, UMAMIT28, UNE16, VTE5, XBCP3, XERICO,
XTH6, XTH8, YSL1, ZFP4
